1-deoxy-D-xylulose 5-phosphate biosynthesis in Ectopseudomonas mendocina (strain ymp) (Pseudomonas mendocina)

Class: Metabolic intermediate biosynthesis

Sub-pathway: 1-deoxy-D-xylulose 5-phosphate from D-glyceraldehyde 3-phosphate and pyruvate
Step 1 of 1: 1-deoxy-D-xylulose-5-phosphate synthase, gene dxs (Pmen_3844), UniProt A4XZ25, EC 2.2.1.7
  D-glyceraldehyde 3-phosphate + pyruvate + H(+) = 1-deoxy-D-xylulose 5-phosphate + CO2 [RHEA:12605]
  Cofactors: Mg(2+), thiamine diphosphate
  Evidence for the pathway: by sequence model
